Regulated entity: PRRX1
Type: protein
Organism: Homo sapiens
Identifier: P54821
Protein name: Paired mesoderm homeobox protein 1

Curated causal relations that act on it:
GTF2I (General transcription factor II-I) up-regulates PRRX1 by binding.
  Evidence (PMID 9334314; Homo sapiens): Spin binds specifically to multiple sequences in the c-fos promoter and interacts cooperatively withphox1to promote serum-inducible transcription of a reporter gene driven by the c-fos serum response element (sre).